Protein: CBX4 (chromobox 4)
Organism: Homo sapiens
Source: PhosphoSitePlus regulatory sites
Protein type: EC 6.3.2.-; SUMO LIGASE; SUMO conjugating system; SUMO ligase; Transcription, coactivator/corepressor
UniProt: O00257

Modified sites with a known effect (4):
- K178 ubiquitylation: LQYQGGHkEAPSPTC | function: protein degradation | PMID 32111827
- K280 ubiquitylation: GMQAVKIkSGEVAEG | function: protein degradation | PMID 32111827
- T437 phosphorylation: ARSISTPtCLGGSPA | function: protein degradation; molecular association, regulation; ubiquitination | process: carcinogenesis, inhibited; cell motility, inhibited | protein binding: CHIP (induced) | note: increases ubiquitylation at CBX4-K178, K280 | PMID 32111827
- T497 phosphorylation: SLQVKPEtPASAAVA | function: sumoylation; molecular association, regulation; intracellular localization; enzymatic activity, induced | process: cell cycle regulation; transcription, inhibited | protein binding: RING1 (induced) | PMID 17018294; 30317550
